Phosphoethanolamine Transferases as Drug Discovery Targets for Therapeutic Treatment of Multi-Drug Resistant Pathogenic Gram-Negative Bacteria
Phosphoethanolamine Transferases as Drug Discovery Targets for Therapeutic Treatment of Multi-Drug Resistant Pathogenic Gram-Negative Bacteria. Van C. Thai, et al. Antibiotics (Basel). 2023 Sep;12(9):1382. PMC10525099, F7

Reaction catalyzed by Class I PEA transferases. A cluster model has been proposed to illustrate the catalytic pathway of MCR-1. The first half of the reaction involves the formation of a PEA-Enzyme conjugate and the release of diacylglycerol. In the second half of the reaction the PEA-lipid A once formed will be released from the Enzyme active site. Amino acids are numbered according to their position in MCR-1 and side chains are shown. Dashes represent hydrogen bonds while solid lines are covalent bonds. The figure was modified from Suardiaz et al. [].
